Pathway figure: Salt secretion in eccrine sweat glands requires Orai1
Paper: CRAC channels and patho-physiology of peripheral organ systems. Rajesh Bhardwaj, et al. Biochem Soc Trans. 2025 Jun;NA(NA). PMC12224913, F5
Candidate Homo sapiens genes, from OCR of the figure and alias matching: AQP5, ORAI1, STIM1

Caption: Stimulation of muscarinic receptors on the basolateral membrane increases InsP3, leading to Ca2+ release from the ER. Store depletion opens Orai1 channels in the apical membrane. Ca2+ entry through the channels stimulates Ca2+-activated Cl- channels (TMEM16A), which results in Cl- secretion across the apical membrane. Cl- levels in the cytosol are maintained by electroneutral Na+- and K+-coupled Cl- co-transport (NKCC1) in the basolateral membrane. Na+ is expelled by the Na+-K+ ATPase pump, and the increase in cytosolic K+ then exits through basolateral K+ channels. Na+ is secreted transcellularly through the paracellular pathway, driven by the small negative potential in the lumen of the gland (apical side). Water follows through aquaporin channels
